Organism: Homo sapiens

Receptors in cell-cell communication lists:
- ERBB2 (Receptor tyrosine-protein kinase erbB-2): listed by Cellinker (via LIANA)

Ligand: HSP90AB1
Protein name: Heat shock protein HSP 90-beta